A KEGG ortholog group

## Diseases
* Asthma (H00079)

## Functional classification
* KEGG Orthology (KO) > Not Included in Pathway or Brite > Unclassified: signaling and cellular processes > Signaling proteins

Name of this ortholog: secretoglobin family 3A
KEGG ortholog K25469
Symbol: SCGB3A

## Genes in model organisms
* Homo sapiens (human): SCGB3A2, SCGB3A1
* Mus musculus (house mouse): Scgb3a2, Scgb3a1
* Rattus norvegicus (rat): Scgb3a1, Scgb3a2

## References
* Cai Y et al. Preclinical evaluation of human secretoglobin 3A2 in mouse models of lung development and fibrosis. Am J Physiol Lung Cell Mol Physiol 306:L10-22 (2014) doi:10.1152/ajplung.00037.2013
* Krop IE et al. HIN-1, a putative cytokine highly expressed in normal but not cancerous mammary epithelial cells. Proc Natl Acad Sci U S A 98:9796-801 (2001) doi:10.1073/pnas.171138398
